CCDC80 (Homo sapiens): relations recorded in PhosphoSitePlus

CCDC80 has its phosphorylation controlled by PRKG1 [PMID 23831687].